Relations of Homo sapiens PFKFB2 in Recon X, through Pathway Commons
Pathway Commons derived these pairs by rule from the database's reactions. Any PMIDs belong to those reactions, and may not test the pair.

PFKFB2 catalyses a step that follows the step catalysed by ACSS1 [PMID 7061426, 7150652, 8717435, 16906315]; ACSS2 [PMID 7061426, 7150652, 8717435, 16906315]; ACSS3 [PMID 7061426, 7150652, 8717435, 16906315]; FBP2 [PMID 2837207, 3052289, 7574501, 9382095, 9464277, 9678974 and 3 more]; GNPDA1 [PMID 2837207, 3052289, 7574501, 9438414, 9464277, 9714720 and 5 more]; GNPDA2 [PMID 2837207, 3052289, 7574501, 9438414, 9464277, 9714720 and 5 more]; GPI [PMID 819039, 2241164, 8530082, 11069105, 19064002]; HK1; HK2; HK3; HKDC1; MPI [PMID 11069105]; TALDO1 [PMID 2837207, 3052289, 7574501, 8300619, 9464277, 10095107 and 4 more]; TKT [PMID 2837207, 3052289, 7574501, 8419340, 9357955, 9464277 and 3 more]; TKTL2 [PMID 11069105].
PFKFB2 catalyses a step that precedes the step catalysed by ALDH5A1 [PMID 4276999, 11945275]; GFPT1 [PMID 1460020, 10198162, 11069105, 11842094]; GFPT2 [PMID 1460020, 10198162, 11069105, 11842094]; GPI [PMID 819039, 2241164, 8530082, 11069105, 19064002]; KIAA0319 [PMID 4276999, 11945275]; MPI [PMID 11069105]; PFKL [PMID 11069105, 22923583]; PFKM [PMID 4241008, 11069105]; PFKP [PMID 4241008, 11069105]; TALDO1; TKT; TKTL2.
PFKFB2 controls consumption of D-fructose 6-phosphate(2-); beta-D-fructofuranose 2,6-bisphosphate(4-) [PMID 11069105].
PFKFB2 controls production of D-fructose 6-phosphate(2-); beta-D-fructofuranose 2,6-bisphosphate(4-) [PMID 11069105].